Reaction: O2 + 4-methylcatechol = Acceptor + 2 H2O
Not balanced or not checked.
Compounds:
- O2 (MNXM735438; chebi:15379), O2, charge 0, SMILES O=O
- 4-methylcatechol (MNXM961; chebi:17254), C7H8O2, charge 0, SMILES CC1=CC(O)=C(O)C=C1
- Acceptor (MNXM8975; keggC:C00028)
- H2O (WATER; mnx:WATER), H2O, charge 0, SMILES [H]O[H]

The same reaction in each source database:
- SABIO-RK: O2 + 4-Methylcatechol = 2 H2O + Oxidized donor

Names: laccase
EC numbers: 1.10.3.2 (laccase)
Source identifiers: SABIO-RK 15768
MetaNetX MNXR195154
